Caption: Regulation of hepatic glucose metabolism and cholesterol and fatty acid biosynthetic pathways by bile acids. Bile acids regulate glucose metabolism in hepatocytes by activating the insulin signaling pathway and by induction of the gene encoding SHP. Conjugated bile acids activate the insulin signaling pathway (pAKT) via surface G-protein-coupled receptors (GPCRs), which activates glycogen synthase activity and inhibits gluconeogenesis by phosphorylation of FOX01. SHP is known to interact with FOX01, a transcription factor known to upregulate gluconeogenic genes. Phosphoinositide-dependent protein kinase 1 (PDK-1), a kinase in the insulin signaling pathway, is known to phosphorylate and activate protein kinase Cζ (PCKζ). PKCζ is proposed to phosphorylate FXR, enhancing the ability of conjugated bile acids to induce the gene encoding SHP. SHP can also downregulate the gene encoding SREBP1-c, which controls the rate of FA synthesis. Bile acids can activate JNK 1/2 in hepatocyte cultures by stimulating ceramide synthesis. In vivo, bile acids can activate the JNK 1/2 pathway by stimulating the synthesis of fibroblast growth factor 15/19 (FGF-15/19) in the intestines. Finally, TNF-α and IL-1 can also activate the JNK 1/2 pathway downregulating CYP7A1. Bold lines indicate pathways activated by bile acids.
Paper: Bile acids as regulatory molecules. Phillip B. Hylemon, et al. J Lipid Res. 2009 Aug;50(8):1509-1520. PMC2724047, Fig. 7
Pathway figure: Regulation of hepatic glucose metabolism and cholesterol and fatty acid biosynthetic pathways by bile acids
